A drug

Properties
  Source: Cephaelis ipecacuanha, Cephaelis acuminata, Cephaelis
  Component: Emetine, Cephaeline, Psychotrine, o-Methylpsychotrine, Ipecamine, Hydroipecamine, Emetamine, Protoemetine

Efficacy
  Emetic, Expectorant

Name of this drug: Ipecac (JP18/USP)
KEGG drug D03868
Also called: Powdered lpecac (JP18); Ipsatol (TN)

Classification
  Anatomical Therapeutic Chemical (ATC) classification > R RESPIRATORY SYSTEM > R05 COUGH AND COLD PREPARATIONS > R05C EXPECTORANTS, EXCL. COMBINATIONS WITH COUGH SUPPRESSANTS > R05CA Expectorants > R05CA04 Ipecacuanha
  Anatomical Therapeutic Chemical (ATC) classification > V VARIOUS > V03 ALL OTHER THERAPEUTIC PRODUCTS > V03A ALL OTHER THERAPEUTIC PRODUCTS > V03AB Antidotes > V03AB01 Ipecacuanha
  Therapeutic category of drugs in Japan > 5  Crude drugs and Chinese medicine formulations > 51  Crude drugs > 510  Crude drugs > 5100  Crude drugs
  Classification of Japanese OTC drugs > Agents for respiratory organs > 26 Antitussives and expectorants
  Risk category of Japanese OTC drugs > Designated second-class OTC drugs > Crude drugs > Ipecac
  Risk category of Japanese OTC drugs > Second-class OTC drugs > Crude drugs > Ipecac
  Crude drugs > Dicot plants: asterids > Rubiaceae (madder family)
  Drugs listed in the Japanese Pharmacopoeia > Crude drugs

Comment
  Major component: Emetine
  Therapeutic category: 5100
  ATC code: R05CA04 V03AB01
  Product: D03868<JP>
  Product (mixture): D03869<JP>

Cross-references
  CAS: 8012-96-2
  PubChem: 17397952
